Role of Rad9A in the G2 decatenation checkpoint
Rad9A Is Required for G2 Decatenation Checkpoint and to Prevent Endoreduplication in Response to Topoisomerase II Inhibition. Deborah A. Greer Card, et al. J Biol Chem. 2010 May 14;285(20):15653-15661. PMC2865336, F7

Role of Rad9A in the G2 decatenation checkpoint. Inhibition of Topo II by ICRF-193 prevents catenated chromosomes from being resolved following replication. Catenated chromosomes induce a G2 checkpoint delay, mediated by ATR. ATR acts upstream of both BRCA1 and Plk1 (not illustrated) in a pathway that results in exclusion of Cyclin B1 from the nucleus and delay in mitotic progression. Rad9A may play a role in this pathway as a substrate of ATR or through interactions with Topo-binding protein 1 (TopBP1), which also binds Topo II. ATM is also activated, as indicated by autophosphorylation at Ser1981. ATM phosphorylates Rad9A Ser272 and Chk2 Thr68 in response to catenated chromosomes. Rad9A and Chk2 both function to prevent re-replication and cut-like phenotypes, and ATM may function in a redundant manner to prevent cell cycle progression in cancer lung cells.

Candidate Homo sapiens genes, from OCR of the figure and alias matching: ATR, WRN, RAD9A, BRCA1, TOPBP1, CCNB1
